MNXR159507: Transport of LysValPhe, Extracellular

Reaction: PMF [side 1] + Lys-Val-Phe [side 1] = PMF [side 2] + Lys-Val-Phe [side 2]
Mass and charge balanced. Transport between compartments.
Compounds:
- PMF (MNXM01; mnx:PMF), H, charge 1, SMILES [H+]
- Lys-Val-Phe (MNXM744789; chebi:160438), C20H32N4O4, charge 0, SMILES CC(C)[C@H](NC(=O)[C@@H](N)CCCCN)C(=O)N[C@@H](CC1=CC=CC=C1)C(=O)O

The same reaction in each source database:
- BiGG LYSVALPHEt (Transport of LysValPhe, Extracellular): H+ [cytosol] + Lysyl-Valyl-Phenylalanine [cytosol] = H+ [extracellular] + Lysyl-Valyl-Phenylalanine [extracellular]
- VMH LYSVALPHEt: h [extracellular] + Lysyl-Valyl-Phenylalanine [extracellular] => h [cytosol] + Lysyl-Valyl-Phenylalanine [cytosol]
